Reactions of EC class 4.99.1 outside named pathways (BKMS-react)

1. RHg+ + H+ = RH + Hg2+
   enzyme: alkylmercury lyase (EC 4.99.1.2)
   note: natural substrates, generic
   ids: KEGG R03529; MetaCyc ALKYLMERCURY-LYASE-RXN; BRENDA BR3455
2. Ni(II)-pyridinium-3,5-bisthiocarboxylate mononucleotide = pyridinium-3,5-bisthiocarboxylate mononucleotide + Ni2+
   enzyme: pyridinium-3,5-bisthiocarboxylic acid mononucleotide nickel chelatase (EC 4.99.1.12)
   note: natural substrates, nucleotide
   ids: BRENDA BR52272
3. CH3Hg+ + H+ = CH4 + Hg2+
   enzyme: alkylmercury lyase (EC 4.99.1.2)
   note: natural substrates
   ids: KEGG R09339; BRENDA BS19206
4. protoporphyrin + Zn2+ = Zn2+-protoporphyrin + H+
   enzyme: protoporphyrin ferrochelatase (EC 4.99.1.1); coproporphyrin ferrochelatase (EC 4.99.1.9)
   note: natural substrates
   ids: SABIO-RK 7777; BRENDA BS19195
5. (E/Z)-n-butyraldoxime = n-butyronitrile + H2O
   enzyme: aliphatic aldoxime dehydratase (EC 4.99.1.5)
   note: natural substrates
   ids: SABIO-RK 6760; BRENDA BS368588
6. 2-Aminoethylphosphonate + Hydrogen peroxide <=> Ethanolamine + Orthophosphate
   enzyme:  (EC 4.99.1)
   note: natural substrates
   ids: KEGG R04248
7. precorrin-2 + Co2+ = Co-precorrin-2 + H+
   enzyme: sirohydrochlorin cobaltochelatase (EC 4.99.1.3); sirohydrochlorin ferrochelatase (EC 4.99.1.4)
   note: natural substrates
   ids: BRENDA BS368582
8. chlorophyllin a + 2 H+ = pheophytin a + Mg2+
   enzyme: magnesium dechelatase (EC 4.99.1.10)
   note: natural substrates
   ids: BRENDA BS440191
9. cyano-cobalamin + H2O = hydroxyl-cobalamin + cyanide
   enzyme: vitamin B12 decyanase (EC 4.99.1.B2)
   note: natural substrates
   ids: BRENDA BR52866